triptolide (part 1 of 2)
Rattus norvegicus, Comparative Toxicogenomics Database, MeSH C001899

Triptolide results in increased expression of protein:
- Abcb11, Abcb1a, Abcg2, Acot1, Acox2, Ada, Afg3l1, Afm, Agps, Akr1b1, Akr1b15, Akr7a2, Alb, Ambp, Ano6, Anp32e, Anxa13, Apoa1, Aqp1, Aqp2, Arglu1, Armc9, Arrb1, Asns, Atp11a, Atp5mc3, Atp5me, Atp6v0a1, Atp6v0a4, Atp6v0c, Atp6v0d1, Bst2, C1qa, C3, C4a, Ca1, Ca3, Capg, Casp7, Castor1, Cav1, Ccdc196, Cd36, Cd47, Cd59b, Cdkn1b, Ces1c, Ces1d, Cfh, Cfl2, Chchd3, Chchd6, Clcnkb, Clu, Cmpk2, Cnp, Cp, Crbn, Crp, Cyp2d2, Dennd1a, Dhrs7b, Dhx58, Dnajb12, Dpep1, Dync2h1, Ehd2, Eif2ak2, Eif2b4, Eipr1, Emc3, Emc8, Erlin1, Ermp1, Esrrb, F5, F9, Fabp4, Niban1, Mims2, Fbxl4, Fbxo7, Fdft1, Fetub, Fga, Fgb, Fgg, Fjx1, Fth1, Ftl1, Gaa, Galnt11, Galnt3, Galnt7, Gbp2, Gimap4, Gmds, Gpaa1, Gpx1, Gsdmd, HBA1, Hba-a2, Hbb-b1, Hdac1l, Hdac2, Herc6, Higd2al1, Hikeshi, Hp, Hpx, Hrg, Hspa1b, Hspa2, Ifit1, Ifit2, Ifit3, Igdcc3, Igg-2a, IGHM, IGKV12-41, Igtp, Inhca, Insr, Irgm, Isyna1, Itga5, Itih3, Itih4, Itpr3, Kif21a, Kng1, L1cam, Letmd1, Ly6e, Kng2, Mast3, Mbnl1, Mcee, Med23, Mep1a, Mep1b, Mme, Mrps5, Mt2-ps1, Mug1, Mvd, Mx1, Myo5c, Ciao3, Ncoa6 (PMID 32519852)
- mt-Nd1, Ndufa7, Ndufb9, Ndufs4, Ndufv3, Nnt, Nqo1, Nt5c, Oas1a, Oasl, P2rx7, Parp14, Parp9, Pfkm, Pfkp, Phb2, Phf5a, Plcb3, Plg, Plpp1, Plpp3, Pml, Pnpla7, Ppid, Ppl, Prkca, Prpf4b, Psmb10, Psmb9, Ptk2, Ptprc, Rab5a, Rdh16, Reg3b, Reg3g, Retsat, RGD1309362, Rgs10, Rgs2, Rhbg, Ripk2, Rnf20, Rnf213, Rpf2, Rpl24, Rpl28, RT1-A2, RT1-CE7, S100a10, S100a11, S100a4, Samhd1, Samm50, Serpina1, Serpina3c, Serpina3n, Serpinc1, Sf3a2, Shc1, Slc12a7, Slc14a1, Slc17a1, Slc1a1, Slc22a18, Slc22a7, Slc23a1, Slc25a24, Slc4a1, Slc7a12, Slco1a1, Slco2a1, Slfn5, Slk, Spcs1, Spcs2, Sptb, Sqor, Srp19, Stat1, Sts, Sumo1, Tap1, Tapbp, Tf, Tmed1, Cdc50a, Tram1, Trappc13, Trappc2, Tsr2, Ttc12, Ttc39d, Tubal3, Txnrd1, Tyk2, Uba7, Ubxn8, Upp1, Uqcr10, Usp39, Usp40, Slc22a28, Vcan, Vdac3, Vps53, Vtn, Xpnpep2, Zc3hav1 (PMID 32519852)
- Bak1, Bbc3, Tp53 (PMID 30009776)
- Apaf1, Bax (PMID 25169008)
- Dnm1l (PMID 31557070)
- Fyn (PMID 30926361)
- Ngf (PMID 17401680)

Triptolide results in decreased expression of protein:
- Acaa1b, Acsm1, Acsm2, Akr1b10, Arl8b, Ass1, Atp5f1e, Atp5mj, Bsnd, Cald1, Carhsp1, Cnbp, Cog5, Comt, Cpsf2, Cyp2c11, Cyp2c23, Ddrgk1, Dglucy, Dhrs7l1, Dnajc6, Dtnbp1, Echdc2, Fbn2, Fgf1, Fundc2, Glmp, H2az1, Hspd1, Isca1, Iscu, Khsrp, Lamtor1, Slc49a3, Mpc1, Mt1a, Myl9, Necap1, Pck1, Pdlim1, Pds5a, Plekha1, Pnkd, Pnpla8, Prkcsh, Rbks, Rbp4, Scamp2, Sdc4, Slc22a13, Slc29a1, Slc34a3, Stmn1, Susd2, Syap1, Ubxn1, Ubxn4, Yipf5 (PMID 32519852)
- Atp5f1a, Ndufb8, Sdhb, Tfam, Uqcrc2 (PMID 36436616)
- Actb, Cdc42, Rhoa, Rhob (PMID 27554044)
- Bcl2, Gclc, Hmox1, Nqo1 (PMID 25169008)
- Abcb1a, CYP2C8, CYP3A4 (PMID 33600922)
- Rela, Slc2a1, Slc2a4 (PMID 31618665)
- Bcl2l1 (PMID 30009776)
- Gja1 (PMID 20020930)
- Mfn1 (PMID 31557070)
- Sirt1 (PMID 29723566)
- Star (PMID 22592319)

Triptolide results in decreased expression of mRNA:
- Adh1c, Akt2, Aldob, Atf4, Bub1, Bub3, Cblc, Ccnd1, Cdc16, Cdk2, Crem, Crk, Fbp2, G6pc1, Gadd45g, Galm, Gck, Hras, Igfbp1, Myc, Nr3c1, Ntrk1, Pck1, Pklr, Ppp1cb, Prkag2, Ptprf, Pygl, Tat (PMID 23639586)
- Actb, Cdc42, Rac1, Rhoa, Rhob, Rock1, Rock2 (PMID 27554044)
- Atp5f1a, Ndufb8, Nrf1, Sdhb, Tfam, Uqcrc2 (PMID 36436616)
- Abcb1b, Cyp2b1, Cyp3a23-3a1 (PMID 33600922)
- Cyp11a1, Star (PMID 22592319)
- Pdk2, Pgam2 (PMID 31618665)
- Gja1 (PMID 20020930)

Triptolide results in increased expression of mRNA:
- Adpgk, Bub1, Bub1b, Ccna2, Ccnb1, Ccnb2, Ccnd2, Ccne2, Cdc25b, Cdc45, Cdk1, Cdk7, Cdkn1a, Cdkn2c, Crk, E2f1, E2f3, Espl1, Hdac1, Hmox1, Kras, Mad2l1, Mcm6, Orc1, Orc3, Pdpk1, Plk1, Ppp1r3c, Ppp1r3d, Prkaa1, Prkaa2, Prkab2, Prkaca, Prkar2b, Pttg1, Socs1, Tat, Tfdp2, Trip10, Ttk, Ywhag, Ywhah, Ywhaq (PMID 23639586)
- Ngf (PMID 17401680)
- Testin (PMID 27554044)
- Tigar (PMID 31618665)
- Tp53 (PMID 30009776)

Triptolide affects the expression of protein:
- Amacr, Anpep, Blvra, Dpp4, Enpep, Fmo5, Slc13a3 (PMID 32519852)
- Bax, Bcl2 (PMID 26277538)
- Nfe2l2 (PMID 25169008)

Triptolide results in increased activity of protein:
- Casp3 (PMID 23639586)
- Casp9 (PMID 26277538)
- Gpt (PMID 33832337)

Triptolide affects the localization of protein:
- Cycs (PMID 31557070)
- Nfe2l2 (PMID 22820427)
- Tp53 (PMID 31618665)

Triptolide results in increased expression of protein modified form:
- Casp9, Tp53 (PMID 30009776)

Triptolide affects the expression of mRNA:
- Hmox1, Nfe2l2 (PMID 25169008)

Triptolide results in decreased phosphorylation of protein:
- Ikbkb, Nfkbia (PMID 31618665)

Triptolide results in increased cleavage of protein:
- Casp3 (PMID 25169008)

Triptolide results in decreased activity of protein:
- Cyp3a23-3a1 (PMID 33600922)

Triptolide results in increased phosphorylation of protein:
- Gsk3b (PMID 30926361)

Triptolide results in increased secretion of protein:
- Ngf (PMID 17401680)

Interactions in context:
- triptolide inhibits the reaction [Lipopolysaccharides results in increased phosphorylation of AKT1 protein] (PMID 21717513)
- NFE2L2 protein inhibits the reaction [triptolide results in increased expression of APAF1 protein] (PMID 25169008)
- 7,3'-dihydroxy-4'-methoxyisoflavone inhibits the reaction [triptolide results in decreased expression of ATP5F1A mRNA] (PMID 36436616)
- NRF1 protein affects the reaction [7,3'-dihydroxy-4'-methoxyisoflavone inhibits the reaction [triptolide results in decreased expression of ATP5F1A mRNA]] (PMID 36436616)
- NRF1 protein affects the reaction [7,3'-dihydroxy-4'-methoxyisoflavone inhibits the reaction [triptolide results in decreased expression of ATP5F1A protein]] (PMID 36436616)
- SR18292 inhibits the reaction [7,3'-dihydroxy-4'-methoxyisoflavone inhibits the reaction [triptolide results in decreased expression of ATP5F1A mRNA]] (PMID 36436616)
- pifithrin inhibits the reaction [triptolide results in increased expression of BAK1 protein] (PMID 30009776)
- NFE2L2 protein inhibits the reaction [triptolide results in increased expression of BAX protein] (PMID 25169008)
- pifithrin inhibits the reaction [triptolide results in increased expression of BAX protein] (PMID 30009776)
- Quercetin inhibits the reaction [triptolide affects the expression of BAX protein] (PMID 26277538)
- Val-Pro-Met-Leu-Lys inhibits the reaction [triptolide results in increased expression of BAX protein] (PMID 30009776)
- Lithium Chloride inhibits the reaction [triptolide results in decreased expression of BCL2 protein] (PMID 30926361)
- NFE2L2 protein inhibits the reaction [triptolide results in decreased expression of BCL2 protein] (PMID 25169008)
- pifithrin inhibits the reaction [triptolide results in decreased expression of BCL2 protein] (PMID 30009776)
- Quercetin inhibits the reaction [triptolide affects the expression of BCL2 protein] (PMID 26277538)
- Val-Pro-Met-Leu-Lys inhibits the reaction [triptolide results in decreased expression of BCL2 protein] (PMID 30009776)
- pifithrin inhibits the reaction [triptolide results in decreased expression of BCL2L1 protein] (PMID 30009776)
- 3-(2,4-dichloro-5-methoxyphenyl)-2-sulfanyl-4(3H)-quinazolinone inhibits the reaction [triptolide results in increased cleavage of CASP3 protein] (PMID 31557070)
- benzoylcarbonyl-aspartyl-glutamyl-valyl-aspartyl-fluoromethyl ketone inhibits the reaction [triptolide results in increased cleavage of CASP3 protein] (PMID 25169008)
- Lithium Chloride inhibits the reaction [triptolide results in increased cleavage of CASP3 protein] (PMID 30926361)
- NFE2L2 protein inhibits the reaction [triptolide results in increased cleavage of CASP3 protein] (PMID 25169008)
- pifithrin inhibits the reaction [triptolide results in increased cleavage of CASP3 protein] (PMID 30009776)
- Quercetin inhibits the reaction [triptolide results in increased activity of CASP3 protein] (PMID 26277538)
- Val-Pro-Met-Leu-Lys inhibits the reaction [triptolide results in increased cleavage of CASP3 protein] (PMID 30009776)
- pifithrin inhibits the reaction [triptolide results in increased expression of CASP9 protein modified form] (PMID 30009776)
- Quercetin inhibits the reaction [triptolide results in increased activity of CASP9 protein] (PMID 26277538)
- Val-Pro-Met-Leu-Lys inhibits the reaction [triptolide results in increased expression of CASP9 protein modified form] (PMID 30009776)
- 3-(2,4-dichloro-5-methoxyphenyl)-2-sulfanyl-4(3H)-quinazolinone inhibits the reaction [triptolide affects the localization of CYCS protein] (PMID 31557070)
- triptolide results in decreased expression of and results in decreased activity of CYP11A1 protein (PMID 22592319)
- CYP3A2 affects the metabolism of triptolide (PMID 20223271)
- triptolide inhibits the reaction [Puromycin Aminonucleoside results in increased expression of DES protein] (PMID 18509322)
- 3-(2,4-dichloro-5-methoxyphenyl)-2-sulfanyl-4(3H)-quinazolinone inhibits the reaction [triptolide results in increased expression of DRP1 protein] (PMID 31557070)
- Lithium Chloride inhibits the reaction [triptolide results in increased expression of FYN protein] (PMID 30926361)
- NFE2L2 protein inhibits the reaction [triptolide results in decreased expression of GCLC protein] (PMID 25169008)
- [Atorvastatin co-treated with triptolide] results in increased expression of GPT protein (PMID 33600922)
- Lithium Chloride inhibits the reaction [triptolide results in increased phosphorylation of GSK3B protein] (PMID 30926361)
- NFE2L2 protein inhibits the reaction [triptolide results in decreased expression of HMOX1 protein] (PMID 25169008)
- pifithrin inhibits the reaction [triptolide results in decreased phosphorylation of IKBKB protein] (PMID 31618665)
- triptolide inhibits the reaction [Lipopolysaccharides results in increased phosphorylation of MAPK1 protein] (PMID 21717513)
- triptolide inhibits the reaction [Lipopolysaccharides results in increased phosphorylation of MAPK3 protein] (PMID 21717513)
- 7,3'-dihydroxy-4'-methoxyisoflavone inhibits the reaction [triptolide results in decreased expression of NDUFB8 mRNA] (PMID 36436616)
- 7,3'-dihydroxy-4'-methoxyisoflavone inhibits the reaction [triptolide results in decreased expression of NDUFB8 protein] (PMID 36436616)
- NRF1 protein affects the reaction [7,3'-dihydroxy-4'-methoxyisoflavone inhibits the reaction [triptolide results in decreased expression of NDUFB8 mRNA]] (PMID 36436616)
- NRF1 protein affects the reaction [7,3'-dihydroxy-4'-methoxyisoflavone inhibits the reaction [triptolide results in decreased expression of NDUFB8 protein]] (PMID 36436616)
- SR18292 inhibits the reaction [7,3'-dihydroxy-4'-methoxyisoflavone inhibits the reaction [triptolide results in decreased expression of NDUFB8 mRNA]] (PMID 36436616)
- Acetylcysteine inhibits the reaction [triptolide affects the expression of NFE2L2 protein] (PMID 25169008)
- benzyloxycarbonylleucyl-leucyl-leucine aldehyde affects the reaction [triptolide affects the expression of NFE2L2 protein] (PMID 30926361)
- benzyloxycarbonylleucyl-leucyl-leucine aldehyde inhibits the reaction [triptolide results in increased ubiquitination of NFE2L2 protein] (PMID 30926361)
- Lithium Chloride affects the reaction [triptolide affects the expression of NFE2L2 protein] (PMID 30926361)
- NFE2L2 protein inhibits the reaction [triptolide results in decreased abundance of Glutathione] (PMID 22820427)
- NFE2L2 protein inhibits the reaction [triptolide results in decreased expression of NQO1 protein] (PMID 25169008)
- NFE2L2 protein inhibits the reaction [triptolide results in increased abundance of Reactive Oxygen Species] (PMID 22820427)
- NFE2L2 protein results in decreased susceptibility to triptolide (PMID 22820427)
- triptolide affects the expression of and results in increased ubiquitination of NFE2L2 protein (PMID 30926361)
- triptolide inhibits the reaction [Puromycin Aminonucleoside results in decreased expression of NPHS1 protein] (PMID 18509322)
- triptolide inhibits the reaction [Puromycin Aminonucleoside results in decreased expression of NPHS2 protein] (PMID 18509322)
- 7,3'-dihydroxy-4'-methoxyisoflavone inhibits the reaction [triptolide results in decreased expression of and affects the localization of NRF1 protein] (PMID 36436616)
- 7,3'-dihydroxy-4'-methoxyisoflavone inhibits the reaction [triptolide results in decreased expression of NRF1 mRNA] (PMID 36436616)
- NRF1 protein affects the reaction [7,3'-dihydroxy-4'-methoxyisoflavone inhibits the reaction [triptolide results in decreased expression of SDHB mRNA]] (PMID 36436616)
- NRF1 protein affects the reaction [7,3'-dihydroxy-4'-methoxyisoflavone inhibits the reaction [triptolide results in decreased expression of SDHB protein]] (PMID 36436616)
- NRF1 protein affects the reaction [7,3'-dihydroxy-4'-methoxyisoflavone inhibits the reaction [triptolide results in decreased expression of UQCRC2 mRNA]] (PMID 36436616)
- NRF1 protein affects the reaction [7,3'-dihydroxy-4'-methoxyisoflavone inhibits the reaction [triptolide results in decreased expression of UQCRC2 protein]] (PMID 36436616)
- SR18292 inhibits the reaction [7,3'-dihydroxy-4'-methoxyisoflavone inhibits the reaction [triptolide results in decreased expression of NRF1 mRNA]] (PMID 36436616)
- triptolide results in decreased expression of and affects the localization of NRF1 protein (PMID 36436616)
- 7,3'-dihydroxy-4'-methoxyisoflavone inhibits the reaction [triptolide results in increased acetylation of and affects the localization of PPARGC1A protein] (PMID 36436616)
- SR18292 inhibits the reaction [7,3'-dihydroxy-4'-methoxyisoflavone inhibits the reaction [triptolide results in increased acetylation of PPARGC1A protein]] (PMID 36436616)
- triptolide results in increased acetylation of and affects the localization of PPARGC1A protein (PMID 36436616)
- triptolide inhibits the reaction [Lipopolysaccharides results in increased expression of PTGS2 mRNA] (PMID 21717513)
- triptolide inhibits the reaction [Lipopolysaccharides results in increased expression of PTGS2 protein] (PMID 21717513)
- pifithrin inhibits the reaction [triptolide results in decreased expression of RELA protein] (PMID 31618665)
- triptolide inhibits the reaction [Lipopolysaccharides results in increased phosphorylation of and results in increased activity of RELA protein] (PMID 21717513)
- 7,3'-dihydroxy-4'-methoxyisoflavone inhibits the reaction [triptolide results in decreased expression of SDHB mRNA] (PMID 36436616)
- SR18292 inhibits the reaction [7,3'-dihydroxy-4'-methoxyisoflavone inhibits the reaction [triptolide results in decreased expression of SDHB mRNA]] (PMID 36436616)
- SR18292 inhibits the reaction [7,3'-dihydroxy-4'-methoxyisoflavone inhibits the reaction [triptolide results in decreased expression of SDHB protein]] (PMID 36436616)
- 7,3'-dihydroxy-4'-methoxyisoflavone inhibits the reaction [triptolide results in decreased expression of SIRT1 protein] (PMID 36436616)
- pifithrin inhibits the reaction [triptolide results in decreased expression of SLC2A1 protein] (PMID 31618665)
- pifithrin inhibits the reaction [triptolide results in decreased expression of SLC2A4 protein] (PMID 31618665)
- 7,3'-dihydroxy-4'-methoxyisoflavone inhibits the reaction [triptolide results in decreased expression of TFAM mRNA] (PMID 36436616)
- 7,3'-dihydroxy-4'-methoxyisoflavone inhibits the reaction [triptolide results in decreased expression of TFAM protein] (PMID 36436616)
- pifithrin inhibits the reaction [triptolide results in increased expression of and results in increased phosphorylation of TP53 protein] (PMID 31618665)
- pifithrin inhibits the reaction [triptolide results in increased expression of TP53 protein] (PMID 30009776)
- pifithrin inhibits the reaction [triptolide results in increased expression of TP53 protein modified form] (PMID 30009776)
- triptolide results in increased expression of and results in increased phosphorylation of TP53 protein (PMID 31618665)
- 7,3'-dihydroxy-4'-methoxyisoflavone inhibits the reaction [triptolide results in decreased expression of UQCRC2 mRNA] (PMID 36436616)
- 7,3'-dihydroxy-4'-methoxyisoflavone inhibits the reaction [triptolide results in decreased expression of UQCRC2 protein] (PMID 36436616)

Effects on cell and tissue processes:
- [Atorvastatin co-treated with triptolide] affects adult feeding behavior (PMID 33600922)
- triptolide results in increased alkaline phosphatase activity, in Serum (PMID 33832337)
- triptolide affects amino acid biosynthetic process, in Kidney (PMID 32519852)
- [triptolide affects amino acid biosynthetic process] which results in decreased abundance of alpha-ketobutyric acid, in Kidney (PMID 32519852)
- [triptolide affects amino acid biosynthetic process] which results in decreased abundance of Phenylalanine, in Kidney (PMID 32519852)
- triptolide affects amino acid metabolic process, in Serum (PMID 33832337)
- [triptolide affects amino acid metabolic process] which results in decreased abundance of Aspartic Acid, in Serum (PMID 33832337)
- [triptolide affects amino acid metabolic process] which results in increased abundance of Alanine, in Serum (PMID 33832337)
- [triptolide affects amino acid metabolic process] which results in increased abundance of Glutamic Acid, in Serum (PMID 33832337)
- [triptolide affects amino acid metabolic process] which results in increased abundance of Glutamine, in Serum (PMID 33832337)
- [triptolide affects amino acid metabolic process] which results in increased abundance of Leucine, in Serum (PMID 33832337)
- [triptolide affects amino acid metabolic process] which results in increased abundance of Lysine, in Serum (PMID 33832337)
- [triptolide affects amino acid metabolic process] which results in increased abundance of Proline, in Serum (PMID 33832337)
- [triptolide affects amino acid metabolic process] which results in increased abundance of Tryptophan, in Serum (PMID 33832337)
- [triptolide affects amino acid metabolic process] which results in increased abundance of Tyrosine, in Serum (PMID 33832337)
- [triptolide affects amino acid metabolic process] which results in increased abundance of Valine, in Serum (PMID 33832337)
- 3-(2,4-dichloro-5-methoxyphenyl)-2-sulfanyl-4(3H)-quinazolinone inhibits the reaction [triptolide results in increased apoptotic process], in Liver (PMID 31557070)
